# Aspartate metabolism (PW002375)

Organism: Saccharomyces cerevisiae S288C
Source: YMDB

## Reactions of these enzymes among the pathway's metabolites
1. L-Glutamic acid + Oxalacetic acid => L-Aspartic acid + Oxoglutaric acid; enzyme: Aspartate aminotransferase, mitochondrial (AAT1)
2. L-Aspartic acid + Oxoglutaric acid => Oxalacetic acid + L-Glutamic acid; enzyme: Aspartate aminotransferase, mitochondrial (AAT1)

## Proteins
Malate dehydrogenase, cytoplasmic (MDH2, YOL126C, P22133); Aspartate aminotransferase, mitochondrial (AAT1, YKL106W, Q01802); Mitochondrial aspartate-glutamate transporter AGC1 (AGC1, YPR021C, Q12482); Mitochondrial dicarboxylate transporter (DIC1, YLR348C, Q06143)

## Metabolites
NAD; NADH; Oxoglutaric acid; Oxalacetic acid; L-Glutamic acid; (S)-Malic acid; hydron; L-Aspartic acid; (S)-malate(2-)